Ortholog: 60S ribosomal export protein NMD3
KEGG ortholog K07562
Symbol: NMD3

Pathways:
Ribosome biogenesis in eukaryotes (map03008)
Nucleocytoplasmic transport (map03013)

Functional classification:
KEGG Orthology (KO) > Brite Hierarchies > Protein families: genetic information processing > Ribosome biogenesis
Ribosome biogenesis > Eukaryotic type > Pre-60S particles > Export and cytoplasmic maturation factors

Genes in model organisms:
Homo sapiens (human): NMD3
Mus musculus (house mouse): Nmd3
Drosophila melanogaster (fruit fly): Nmd3
Caenorhabditis elegans (nematode): T25G3.3
Saccharomyces cerevisiae (budding yeast): NMD3
Arabidopsis thaliana (thale cress): NMD3
Rattus norvegicus (rat): Nmd3
Danio rerio (zebrafish): nmd3
Schizosaccharomyces pombe (fission yeast): nmd3
Oryza sativa japonica (Japanese rice): 4349477

Cross-references:
COG: COG1499

References:
Johnson AW et al. Nuclear export of ribosomal subunits. Trends Biochem Sci 27:580-5 (2002) doi:10.1016/S0968-0004(02)02208-9
Sengupta J et al. Characterization of the nuclear export adaptor protein Nmd3 in association with the 60S ribosomal subunit. J Cell Biol 189:1079-86 (2010) doi:10.1083/jcb.201001124
Trotta CR et al. Coordinated nuclear export of 60S ribosomal subunits and NMD3 in vertebrates. EMBO J 22:2841-51 (2003) doi:10.1093/emboj/cdg249
